Heme
Cricetulus griseus, Comparative Toxicogenomics Database, MeSH D006418

Effects on cell and tissue processes:
- Heme analog results in decreased cellular metabolic process, in CHO Cells (PMID 32671443)
- Heme analog results in increased cellular response to DNA damage stimulus, in CHO Cells (PMID 32671443)
